NPTN-IT1 (Homo sapiens): relations recorded in Comparative Toxicogenomics Database

NPTN-IT1 is affected by doxorubicin [PMID 29803840]; triclosan [PMID 30510588].